Pathway figure: Synergistic Effect of Methyl Jasmonate and Abscisic Acid Co-Treatment on Avenanthramide Production in Germinating Oats
Paper: Synergistic Effect of Methyl Jasmonate and Abscisic Acid Co-Treatment on Avenanthramide Production in Germinating Oats. Soyoung Kim, et al. Int J Mol Sci. 2021 May;22(9):4779. PMC8125723, F1

Caption: Proposed biosynthetic pathway of avenanthramides in oats. The avenanthramide-biosynthetic pathway was proposed based on information from the KEGG database (http://www.genome.jp/kegg/kegg2.html; accessed on 25 March 2020). PAL, phenylalanine ammonia lyase; C4H, cinnamate 4-hydroxylase; 4CL, 4-coumarate-CoA ligase; CCoAOMT, caffeoyl-CoA O-methyltransferase; HHT, hydroxycinnamoyl-CoA:hydroxyanthranilate N-hydroxycinnamoyl transferase; KEGG, Kyoto Encyclopedia of Genes and Genomes.
